outer membrane protein
KEGG ortholog K07275
Symbol: ompW

[Functional classification]
  KEGG Orthology (KO) > Not Included in Pathway or Brite > Unclassified: signaling and cellular processes > Structural proteins

[Genes in model organisms]
  Escherichia coli K-12 MG1655: ompW
  Pseudomonas aeruginosa PAO1: oprG

[Cross-references]
  COG: COG3047

[References]
  Pilsl H et al. Characterization of colicin S4 and its receptor, OmpW, a minor protein of the Escherichia coli outer membrane. J Bacteriol 181:3578-81 (1999) PMID:10348872
